A compound

Properties:
Formula: C19H28O3
Exact mass: 304.2038
Mol weight: 304.42

Name of this compound: 11alpha,17beta-Dihydroxyandrost-4-en-3-one
KEGG compound C15306
Also called: 11alpha-Hydroxytestosterone

Cross-references:
PubChem: 17396303
NIKKAJI: J337.157C
